Reaction: 1-acyl-sn-glycero-3-phosphoethanolamine aldehydohydrolase
KEGG reaction R03416

Equation
1-Acyl-sn-glycero-3-phosphoethanolamine + H2O <=> Fatty acid + sn-Glycero-3-phosphoethanolamine

Compounds
* H2O (C00001, H2O)
* Fatty acid (C00162, CHO2R)
* sn-Glycero-3-phosphoethanolamine (C01233, C5H14NO6P)
* 1-Acyl-sn-glycero-3-phosphoethanolamine (C04438, C6H13NO7PR)

Substrate-product pairs
* Fatty acid / 1-Acyl-sn-glycero-3-phosphoethanolamine (RC00020)
* sn-Glycero-3-phosphoethanolamine / 1-Acyl-sn-glycero-3-phosphoethanolamine (RC00041)

Pathways
* Glycerophospholipid metabolism (map00564)

Enzymes
* lysophospholipase (EC 3.1.1.5)

Orthologs
* lysophospholipase I (LYPLA1, K06128): human LYPLA1
* phospholipase B1, membrane-associated (PLB1, PLB, K14621): human PLB1
* lysophospholipid hydrolase (NTE, NRE, K14676): human PNPLA6, PNPLA7; budding yeast NTE1
